Eukaryotic translation initiation factor 3 complex
Organism: Homo sapiens
Complex Portal accession: CPX-6036
Also called: eIF3 complex
Assembly: Heterotridecamer

Required for several steps in the initiation of protein synthesis. It associates with the 40S ribosome and facilitates the recruitment of eIF subunits to form the 43S pre-initiation complex (43S PIC). It is also required for disassembly and recycling of post-termination ribosomal complexes and subsequently prevents premature joining of the 40S (CPX-5223) and 60S (CPX-5183) ribosomal subunits prior to initiation.

Properties: Mol. weight = approximately 800kDa

Gene Ontology: formation of cytoplasmic translation initiation complex (GO:0001732); translation initiation factor activity (GO:0003743); eukaryotic translation initiation factor 3 complex (GO:0005852)

Components:
EIF3F (Eukaryotic translation initiation factor 3 subunit F, UniProt O00303), 1 copy
EIF3D (Eukaryotic translation initiation factor 3 subunit D, UniProt O15371), 1 copy
EIF3H (Eukaryotic translation initiation factor 3 subunit H, UniProt O15372), 1 copy
EIF3G (Eukaryotic translation initiation factor 3 subunit G, UniProt O75821)
EIF3J (Eukaryotic translation initiation factor 3 subunit J, UniProt O75822), 1 copy
EIF3B (Eukaryotic translation initiation factor 3 subunit B, UniProt P55884), 1 copy
EIF3E (Eukaryotic translation initiation factor 3 subunit E, UniProt P60228), 1 copy
EIF3I (Eukaryotic translation initiation factor 3 subunit I, UniProt Q13347), 1 copy
EIF3A (Eukaryotic translation initiation factor 3 subunit A, UniProt Q14152), 1 copy
EIF3M (Eukaryotic translation initiation factor 3 subunit M, UniProt Q7L2H7), 1 copy
EIF3C (Eukaryotic translation initiation factor 3 subunit C, UniProt Q99613), 1 copy
EIF3K (Eukaryotic translation initiation factor 3 subunit K, UniProt Q9UBQ5), 1 copy
EIF3L (Eukaryotic translation initiation factor 3 subunit L, UniProt Q9Y262), 1 copy

Reactome: R-HSA-72555
Evidence: physical interaction evidence used in manual assertion (ECO:0000353); intact:EBI-15712717
References: PMID 17322308, PMID 16920360